Pathway: gluconeogenesis
Organism: Pasteurella multocida (strain Pm70)

Class: Carbohydrate biosynthesis

Member: Fructose-1,6-bisphosphatase class 1, gene fbp (PM0930), UniProt Q9CMA4, EC 3.1.3.11
  beta-D-fructose 1,6-bisphosphate + H2O = beta-D-fructose 6-phosphate + phosphate [RHEA:11064]
  Cofactors: Mg(2+)
  Location: Cytoplasm
  Evidence for the pathway: by sequence model
Member: Phosphoenolpyruvate carboxykinase (ATP), gene pckA (PM1542), UniProt Q9CKR4, EC 4.1.1.49
  oxaloacetate + ATP = phosphoenolpyruvate + ADP + CO2 [RHEA:18617]
  Cofactors: Mn(2+)
  Location: Cytoplasm
  Function: Involved in the gluconeogenesis. Catalyzes the conversion of oxaloacetate (OAA) to phosphoenolpyruvate (PEP) through direct phosphoryl transfer between the nucleoside triphosphate and OAA.
  Evidence for the pathway: by sequence model
Member: Glucose-6-phosphate isomerase, gene pgi (PM0416), UniProt Q9CNL2, EC 5.3.1.9
  alpha-D-glucose 6-phosphate = beta-D-fructose 6-phosphate [RHEA:11816]
  Location: Cytoplasm
  Evidence for the pathway: by sequence model
Member: Triosephosphate isomerase, gene tpiA (PM1311), UniProt P57936, EC 5.3.1.1
  D-glyceraldehyde 3-phosphate = dihydroxyacetone phosphate [RHEA:18585]
  Location: Cytoplasm
  Function: Involved in the gluconeogenesis. Catalyzes stereospecifically the conversion of dihydroxyacetone phosphate (DHAP) to D-glyceraldehyde-3-phosphate (G3P).
  Evidence for the pathway: by sequence model
